Possible Homo sapiens genes, matched automatically to the figure's text: KEAP1, CUL3, SLC1A5, SLC3A2
Possible Mus musculus genes, matched automatically to the figure's text: Keap1, Cul3, Mt2, Slc1a5, Slc3a2

Caption: Physiologic activation and regulation of NRF2 and metabolic reprogramming by NRF2 in LSCC cells. a In unstressed conditions, KEAP1 forms a ubiquitin E3 ligase complex with CULLIN3 (CUL3) and binds with NFR2 via the DLG and ETGE motifs in the Neh2 domain of NRF2 in the cytoplasm. NRF2 is then polyubiquitinated and degraded through the proteasome system after its synthesis. When cells are exposed to electrophiles or ROS, KEAP1 is modified and the KEAP1-CUL3 ubiquitin E3 ligase activity declines, which stabilizes NRF2. Stabilized and accumulated NRF2 translocates to the nucleus and functions as a transcriptional factor. NRF2 is also regulated through a KEAP1-independent mechanism in which GSK3 plays an important role. NRF2 is phosphorylated by GSK3 and then recognized by β-TrCP. By contrast, the Neh6 domain of NRF2 serves as the degron exploited in this β-TrCP-CUL1-dependent degradation of NRF2. Following its ubiquitination by the β-TrCP-CUL1 E3 ubiquitin ligase complex, NRF2 is degraded by the proteasome. b LSCC cells displayed a dual reliance on glucose and glutamine metabolism. Activation of NRF2 increases the synthesis of GSH from intracellular glutamate, cysteine, and glycine. GLS1 catalyzes the transformation of glutamine to glutamate. Cystine is imported by the xc– antiporter system (xCT). Serine and glycine are synthesized via NRF2-dependent processes. Under chronic mTOR inhibition which suppresses glycolysis, LSCC cells could upregulate glutaminolysis through the GSK3 signaling pathway which developed acquired resistance to mTOR inhibition. β-TrCP β-transducin repeat-containing protein genes, GLS1 glutaminase 1, GSH glutathione, PDK phosphoinositide-dependent kinase, ROS reactive oxygen species, TCA cycle tricarboxylic acid cycle
Paper: Signaling pathways and targeted therapies in lung squamous cell carcinoma: mechanisms and clinical trials. Zhenyi Niu, et al. Signal Transduct Target Ther. 2022;7:353. PMC9535022, F3
Pathway figure: Signaling pathways and targeted therapies in lung squamous cell carcinoma: mechanisms and clinical trials
